The Kynurenine Pathway of Tryptophan Degradation
Effects of Kynurenine Pathway Metabolites on Intracellular NAD+ Synthesis and Cell Death in Human Primary Astrocytes and Neurons. Nady Braidy, et al. Int J Tryptophan Res. 2009;2:61-69. PMC3195228, Figure 1

The Kynurenine Pathway of Tryptophan Degradation. A) Indoleamine 2,3-dioxygenase (IDO); B) Tryptophan 2,3 dioxygenase (TDO) C) Kynurenine Formylase; D) Kynurenine-Amino Transferase; E) Kynurenine 3Hydroxylase; F) Kynureninase; G) Non-specific hydroxylation; H) 3-Hydroxyanthranilic Acid Oxidase; I) Picolinic Carboxylase J) Non-enzymatic cyclisation; K) Quinolinic Acid Phosphoribosyltransferase.
